Organism: Homo sapiens
Source: miRTarBase
Content: experimentally tested microRNA to target interactions; genes are those of the organism named

Repressed targets with strong evidence (2):
- ECHS1 (enoyl-CoA hydratase, short chain 1): Luciferase reporter assay, qRT-PCR, Western blot; PMID 26297544
- TPX2 (TPX2 microtubule nucleation factor): Luciferase reporter assay, Western blotting, qRT-PCR (site GACAACUGUGGACUCCAGUUUUG); PMID 32857606

Weak evidence from CLASH, PMID 23622248 (2):
HNRNPA0, MTA2

Weak evidence from HITS-CLIP, PMID 19536157 (6):
CKS2, KCNS2, MLLT1, PECR, SKA2, SUCO

Weak evidence from HITS-CLIP, PMID 21572407 (1):
- MRPS10 (mitochondrial ribosomal protein S10)

Weak evidence from HITS-CLIP, PMID 23313552 (9):
- ATP2A2 (ATPase sarcoplasmic/endoplasmic reticulum Ca2+ transporting 2)
- AVL9 (AVL9 cell migration associated)
- CERK (ceramide kinase)
- INSIG1 (insulin induced gene 1)
- KCNK6 (potassium two pore domain channel subfamily K member 6)
- KRT80 (keratin 80)
- PIK3CG (phosphatidylinositol-4,5-bisphosphate 3-kinase catalytic subunit gamma)
- RAP2B (RAP2B, member of RAS oncogene family)
- UBL3 (ubiquitin like 3)

Weak evidence from HITS-CLIP, PMID 23824327 (27):
AFAP1, APP, ATP6V1G3, CFAP97D1, CLOCK, CRLS1, GRK4, IFT38, IFT56, IGF2BP1, LIPG, LNPK, LRRC15, NCK1, NHSL1, NT5DC3, PCK1, PITPNB, PTAR1, RSF1, SHMT1, SPATS2L, SPPL2A, TNPO2, ZNF280B,
ZNF566, ZNF652

Weak evidence from HITS-CLIP, PMID 24906430 (1):
ZRANB1

Weak evidence from HITS-CLIP, PMID 27418678 (2):
H2BC8 MAPKAPK5

Weak evidence from PAR-CLIP, HITS-CLIP, PMID 21572407 (1):
SPRY1

Weak evidence from PAR-CLIP, PMID 20371350 (12):
ABT1, ENTPD4, RAPH1, IGFBP5, RPLP0, DEPDC1B, SCML2, ZBTB46, KHSRP, DDX21, RPS16, SOX4

Weak evidence from PAR-CLIP, PMID 21572407 (30):
XKR4, ZFP36L1, DYNC1LI2, MED10, PNRC2, SLX4, CCNT2, FHIP2A, CALM1, PARP15, CDCA4, RAB33B, PURB, SLC16A9, DNTTIP2, ESYT1, KLRC3, HS3ST1, HHLA1, RNPS1, STARD3NL, CYB5B, TTLL11, PHF12, VEZF1,
GJD3, SPC25, JMY, FJX1, GPC4

Weak evidence from PAR-CLIP, PMID 22012620 (18):
ADSS2, BMAL1, BMP2K, CD226, DDX6, DGKE, FRK, FUNDC2, LDHD, LEFTY1, NLN, PALS1, SMARCAD1, TBL1XR1, TMLHE, TNFRSF10D, WNK1, ZNF81

Weak evidence from PAR-CLIP, PMID 22100165 (23):
CRPPA ZNF451 GRAMD1C LRRC58 EML6 STK17A TRMT5 NDRG1 ILDR1 ZNF558 ZNF774 FKBP1A ST6GAL2 ERP44 HMGN2 SNX1 PTCHD1 INTS8 HMGN4 ABI2 ZC3HAV1L ACTR2 ZNF555

Weak evidence from PAR-CLIP, PMID 22291592 (6):
PRLR, TMEM245, DIRAS2, ABCB7, ACVR2B, ZBTB20

Weak evidence from PAR-CLIP, PMID 23446348 (12):
ARPP19, TRIM13, LARP1, MRGBP, SCIN, ID4, KLHL42, SBNO1, ABHD13, PAFAH1B1, SLC16A1, LMLN

Weak evidence from PAR-CLIP, PMID 23592263 (5):
- FEM1C (fem-1 homolog C)
- KANSL1 (KAT8 regulatory NSL complex subunit 1)
- POFUT1 (protein O-fucosyltransferase 1)
- SKIL (SKI like proto-oncogene)
- TERF2IP (TERF2 interacting protein)

Weak evidence from PAR-CLIP, PMID 24398324 (2):
- DDX3X (DEAD-box helicase 3 X-linked)
- MID1IP1 (MID1 interacting protein 1)

Weak evidence from PAR-CLIP, PMID 26701625 (6):
- DDR2 (discoidin domain receptor tyrosine kinase 2)
- DNAJB14 (DnaJ heat shock protein family (Hsp40) member B14)
- GOT1 (glutamic-oxaloacetic transaminase 1)
- HMGB1 (high mobility group box 1)
- STK4 (serine/threonine kinase 4)
- TUBB2A (tubulin beta 2A class IIa)

Weak evidence from PAR-CLIP, PMID 27292025 (4):
- KCTD21 (potassium channel tetramerization domain containing 21)
- MRPS21 (mitochondrial ribosomal protein S21)
- NEK3 (NIMA related kinase 3)
- TPRG1L (tumor protein p63 regulated 1 like)

Weak evidence from qRT-PCR, PMID 26409456 (1):
SMAD5

microRNA: hsa-miR-548a-3p
